Sodium-coupled neutral amino acid transporter 5
Class: transporter
Family: System N-like transporters
Genes: human SLC38A5; mouse Slc38a5; rat Slc38a5

Ligands:
- [14C]histidine (non-selective; human)
- [3H]histidine (non-selective; human)